MNXR160080: O-antigen group O:63 polymerase yielding a long O antigen chain length (25 repeat units)

Reaction: Periplasmic O antigen group O:63 polysaccharide with a long chain length (25 repeat units) (MNXM1092395) + 24 undecaprenyl diphosphate (MNXM1364680) = 25 Cytoplasmic O antigen group O:63 repeat unit on undecaprenyl diphosphate carrier (MNXM1094361)
Not balanced or not checked.
Compounds:
- Periplasmic O antigen group O:63 polysaccharide with a long chain length (25 repeat units) (MNXM1092395; biggM:OA63__L)
- undecaprenyl diphosphate (MNXM1364680; chebi:53042), C55H92O7P2, charge 0, SMILES CC(C)=CCCC(C)=CCCC(C)=CCCC(C)=CCCC(C)=CCCC(C)=CCCC(C)=CCCC(C)=CCCC(C)=CCCC(C)=CCCC(C)=CCOP(=O)(O)OP(=O)(O)O
- Cytoplasmic O antigen group O:63 repeat unit on undecaprenyl diphosphate carrier (MNXM1094361; biggM:udcdpgalnac_a1_3_galnac_a1_4_glc_b1_4_gal_a1_4_fuc3nac)

The same reaction in each source database:
- BiGG OA63PL (O-antigen group O:63 polymerase yielding a long O antigen chain length (25 repeat units)): 24 Undecaprenyl diphosphate + Periplasmic O antigen group O:63 polysaccharide with a long chain length (25 repeat units) = 25 Cytoplasmic O antigen group O:63 repeat unit on undecaprenyl diphosphate carrier
